Pathway: pentose phosphate pathway
Organism: Methanococcus maripaludis (strain C5 / ATCC BAA-1333)

Class: Carbohydrate degradation

Sub-pathway: D-ribose 5-phosphate from D-ribulose 5-phosphate (non-oxidative stage)
Step 1 of 1: Ribose-5-phosphate isomerase A, gene rpiA (MmarC5_0401), UniProt A4FWY7, EC 5.3.1.6
  aldehydo-D-ribose 5-phosphate = D-ribulose 5-phosphate [RHEA:14657]
  Function: Catalyzes the reversible conversion of ribose-5-phosphate to ribulose 5-phosphate.
  Evidence for the pathway: by sequence model

Sub-pathway: D-glyceraldehyde 3-phosphate and beta-D-fructose 6-phosphate from D-ribose 5-phosphate and D-xylulose 5-phosphate (non-oxidative stage)
Step 2 of 3: Transaldolase, gene tal (MmarC5_0285), UniProt A4FWM6, EC 2.2.1.2
  D-sedoheptulose 7-phosphate + D-glyceraldehyde 3-phosphate = D-erythrose 4-phosphate + beta-D-fructose 6-phosphate [RHEA:17053]
  Location: Cytoplasm
  Evidence for the pathway: by sequence model
